pseudo-response regulator 3
KEGG ortholog K12131
Symbol: PRR3

## Pathways
* Circadian rhythm - plant (map04712)

## Genes in model organisms
* Arabidopsis thaliana (thale cress): PRR3

## References
* Matsushika A et al. Circadian waves of expression of the APRR1/TOC1 family of pseudo-response regulators in Arabidopsis thaliana: insight into the plant circadian clock. Plant Cell Physiol 41:1002-12 (2000) doi:10.1093/pcp/pcd043
